MNXR118304: reaction in the MetaNetX namespace

Reaction: protoemetine = 6,7-O,O-dimethyl-N-deacetylisoipecoside aglycon
Not balanced or not checked.
Compounds:
- protoemetine (MNXM1108080; metacycM:CPD-14815), C19H28NO3, charge 1, SMILES CCC1C[NH+]2CCC3=C(C=C(OC)C(OC)=C3)[C@@H]2CC1CC=O
- 6,7-O,O-dimethyl-N-deacetylisoipecoside aglycon (MNXM114462; metacycM:CPD-14814), C21H28NO6, charge 1, SMILES C=C[C@H]1[C@H](O)OC=C(C(=O)OC)[C@H]1C[C@@H]1[NH2+]CCC2=C1C=C(OC)C(OC)=C2

The same reaction in each source database:
- MetaCyc RXN-13793: 6,7-O,O-dimethyl-N-deacetylisoipecoside aglycon => protoemetine
- ModelSEED rxn42326: 6,7-O,O-dimethyl-N-deacetylisoipecoside aglycon = protoemetine
